Ubc (MGI:MGI:98889)
GO-CAM causal activity model. Organism: Mus musculus.

Annotated activities:
- Ubc has protein binding; input Abraxas2 [PMID 22974638]
- Ubc has protein binding; input Ngb [PMID 22079573]